Relations of Homo sapiens CCL4L1 in Comparative Toxicogenomics Database, through Pathway Commons
Gene-to-gene relations here were derived automatically, often by joining two papers through a shared chemical. They need not mean that one gene acts on the other.

CCL4L1 is affected by CGP 52608 [PMID 28238834]; N(alpha)-methyl-L-tryptophan [PMID 31054353]; Zinc deficiency [PMID 22171008]; benzo[a]pyrene [PMID 27901495]; beta-naphthoflavone [PMID 32858204]; diuron [PMID 35967413]; protein kinase inhibitor [PMID 28003376].
CCL4L1 is in a complex with RORA.